# ATG18

Organism: Saccharomyces cerevisiae S288C
Source: Gene Ontology annotations (SGD)

Activated targets (1):
- ATG2 (S000005186), Atg2p: target of enzyme activator activity, direct assay, PMID 30911189

Regulator gene: S000001917, phosphoinositide binding protein ATG18
